Pyrroloquinoline quinone biosynthesis in Granulibacter bethesdensis (strain ATCC BAA-1260 / CGDNIH1)

Class: Cofactor biosynthesis

Member: Pyrroloquinoline-quinone synthase, gene pqqC (GbCGDNIH1_1928), UniProt Q0BQS6, EC 1.3.3.11
  6-(2-amino-2-carboxyethyl)-7,8-dioxo-1,2,3,4,7,8-hexahydroquinoline-2,4-dicarboxylate + 3 O2 = pyrroloquinoline quinone + 2 H2O2 + 2 H2O + H(+) [RHEA:10692]
  Evidence for the pathway: by sequence model
Member: PqqA peptide cyclase, gene pqqE (GbCGDNIH1_1926), UniProt Q0BQS8, EC 1.21.98.4
  [PQQ precursor protein] + S-adenosyl-L-methionine = E-Y cross-linked-[PQQ precursor protein] + 5'-deoxyadenosine + L-methionine + H(+) [RHEA:56836]
  Cofactors: [4Fe-4S] cluster
  Function: Catalyzes the cross-linking of a glutamate residue and a tyrosine residue in the PqqA protein as part of the biosynthesis of pyrroloquinoline quinone (PQQ).
  Evidence for the pathway: by sequence model
